Cofactor and Prosthetic Group Biosynthesis in an organism that the file does not name
Subsystem of Published model iCB925, a genome-scale metabolic model of an organism that the file does not name. It holds 82 reactions and 93 genes.
The model file names no subsystems; reactions are grouped by the subsystem or pathway that their identifiers have in BiGG, VMH, KEGG or MetaCyc, so a group may be only a fragment of its pathway.

reaction | equation | compartment | EC | gene rule | PMID
4-Hydroxy-L-threonine synthase | h2o + phthr => 4hthr + pi | cytoplasm | 4.2.3, 4.2.3.1 | Cbei_1293 | -
4-amino-4-deoxychorismate synthase | chor + gln-L => 4adcho + glu-L | cytoplasm | 2.6.1.85 | Cbei_4119 or Cbei_4120 | -
4-aminobenzoate synthase | 4adcho => 4abz + h + pyr | cytoplasm | 4.1.3.38 | Cbei_4118 or Cbei_1111 | -
1-deoxy-D-xylulose 5-phosphate synthase | g3p + h + pyr => co2 + dxyl5p | cytoplasm | 2.2.1.7 | Cbei_1706 | -
Dihydrofolate synthase | atp + dhpt + glu-L => adp + dhf + h + pi | cytoplasm | 6.3.2.12, 6.3.2.17 | Cbei_1784 | -
Dihydrofolate reductase | dhf + h + nadph => nadp + thf | cytoplasm | 1.5.1.3 | Cbei_2234 or Cbei_4953 | -
Gamma-glutamylcysteine synthetase | atp + cys-L + glu-L => adp + glucys + h + pi | cytoplasm | 6.3.2.2 | Cbei_1862 | -
O-Phospho-4-hydroxy-L-threonine:2-oxoglutarate aminotransferase | akg + phthr <=> glu-L + ohpb | cytoplasm | 2.6.1.52 | Cbei_0075 | -
Erythronate 4-phosphate (4per) dehydrogenase | 4per + nad <=> h + nadh + ohpb | cytoplasm | 1.1.1.290 | Cbei_4927 | -
Adenosylcobyric acid synthase (glutamine-hydrolysing) | adcobdam + 4 atp + 4 gln-L + 4 h2o => adcobhex + 4 adp + 4 glu-L + 4 h + 4 pi | cytoplasm | 6.3.5.10 | Cbei_0942 or Cbei_1272 | -
S-adenosylmethione:2-demethylmenaquinone methyltransferase | 2 2dmmq8 + 2 amet => 2 ahcys + 2 h + 2 mqn8 | cytoplasm | - | Cbei_2963 or Cbei_3481 | -
L-aspartate oxidase | asp-L + mqn8 => h + iasp + mql8 | cytoplasm | - | Cbei_0793 | -
Quinolinate synthase | dhap + iasp => 2 h2o + pi + quln | cytoplasm | 2.5.1.72 | Cbei_0792 | -
Nicotinate-nucleotide diphosphorylase (carboxylating) | 2 h + prpp + quln => co2 + nicrnt + ppi | cytoplasm | 2.4.2.19 | Cbei_0794 | -
Nicotinate-nucleotide dimethylbenzimidazole phosphoribosyltransferase | dmbzid + nicrnt => 5prdmbz + h + nac | cytoplasm | 2.4.2.21 | Cbei_1262 | -
Alpha-ribazole 5-phosphate phosphatase | 5prdmbz + h2o => pi + rdmbzi | cytoplasm | 3.1.3.73 | Cbei_1267 | -
Adenosylcobalamin 5'-phosphate synthase | agdpcbi + rdmbzi => adocbl + gmp + h | cytoplasm | 2.7.8.26 | Cbei_1265 | -
5-amino-6-(5-phosphoribosylamino)uracil reductase | 5apru + h + nadph => 5aprbu + nadp | cytoplasm | 1.1.1.193 | Cbei_1224 | -
Pyrimidine phosphatase | 5aprbu + h2o => 4r5au + pi | cytoplasm | 3.1.3.-, 3.1.3.104 | Cbei_1225 or Cbei_1227 | -
Aspartate 1-decarboxylase | asp-L + h => ala-B + co2 | cytoplasm | 4.1.1.11, 4.1.1.15 | Cbei_2608 | -
Pantothenate synthase | ala-B + atp + pant-R => amp + h + pnto-R + ppi | cytoplasm | 6.3.2.1 | Cbei_2609 | -
Pantothenate kinase | atp + pnto-R => 4ppan + adp + h | cytoplasm | 2.7.1.33 | Cbei_0102 | -
Phosphopantothenate-cysteine ligase | 4ppan + ctp + cys-L => 4ppcys + cmp + h + ppi | cytoplasm | 6.3.2.5 | Cbei_1143 | -
Phosphopantothenoylcysteine decarboxylase | 4ppcys + h => co2 + pan4p | cytoplasm | 4.1.1.36 | Cbei_1143 | -
L-aspartate oxidase | asp-L + fum => h + iasp + succ | cytoplasm | 1.5.99 | Cbei_0793 | -
Biotin synthase | amet + dtbt + s => btn + dad-5 + h + met-L | cytoplasm | 2.8.1.6 | Cbei_0301 or Cbei_1914 | -
Cobinamide adenyltransferase | atp + cbi + h => adocbi + pppi | cytoplasm | 2.5.1.17 | Cbei_1263 | -
Adenosyl cobinamide kinase | adocbi + atp => adocbip + adp + h | cytoplasm | 2.7.1.156 | Cbei_1264 | -
Adenosyl cobinamide phosphate guanyltransferase | adocbip + gtp + h => agdpcbi + ppi | cytoplasm | 2.7.7.62 | Cbei_1264 | -
Precorrin-2 C20-methyltransferase | amet + copre2 => ahcys + copre3 + h | cytoplasm | 2.1.1.151 | Cbei_2315 | -
Precorrin-3B C17-methyltransferase | amet + copre3 => ahcys + copre4 | cytoplasm | 2.1.1.131 | Cbei_1257 | -
Precorrin-6A reductase | copre6 + h + nadph => codhpre6 + nadp | cytoplasm | 1.3.1.54 | Cbei_1258 | -
3,4-Dihydroxy-2-butanone-4-phosphate synthase | ru5p-D => db4p + for + h | cytoplasm | 4.1.99.12 | Cbei_1226 | -
1-hydroxy-2-methyl-2-(E)-butenyl 4-diphosphate reductase (dmpp) | h2mb4p + h + nadh => dmpp + h2o + nad | cytoplasm | 1.17.1.2 | Cbei_2545 | -
Dimethylallyltranstransferase | dmpp + ipdp => grdp + ppi | cytoplasm | 2.5.1.1 | Cbei_1705 or Cbei_2969 | -
Geranyltranstransferase | grdp + ipdp => frdp + ppi | cytoplasm | 2.5.1.10 | Cbei_1705 or Cbei_2969 | -
Isopentenyl-diphosphate D-isomerase | ipdp <=> dmpp | cytoplasm | 5.3.3.2 | Cbei_3081 | -
Dephospho-CoA kinase | atp + dpcoa => adp + coa + h | cytoplasm | 2.7.1.24 | Cbei_0802 | -
2-dehydropantoate 2-reductase | nadp + pant-R <=> 2dhp + h + nadph | cytoplasm | 1.1.1.169 | Cbei_1233 or Cbei_1960 | -
Erythrose 4-phosphate dehydrogenase | e4p + h2o + nad <=> 4per + 2 h + nadh | cytoplasm | 1.2.1.72 | Cbei_0597 | -
Glutamate-1-semialdehyde aminotransferase | 5aop <=> glu1sa | cytoplasm | 5.4.3.8 | Cbei_1288 | -
GDP diphosphokinase | atp + gdp => amp + h + ppgpp | cytoplasm | 2.7.6.5 | Cbei_1540 | -
Guanosine-3',5'-bis(diphosphate) 3'-diphosphatase | h2o + ppgpp => gdp + ppi | cytoplasm | 3.1.7.2 | Cbei_1540 | -
Glutamyl-tRNA reductase | glutrna + h + nadph => glu1sa + nadp + trnaglu | cytoplasm | 1.2.1.70 | Cbei_1283 | -
GTP cyclohydrolase I | gtp + h2o => ahdt + for + h | cytoplasm | 3.5.4.16 | Cbei_2540 | -
Dihydroneopterin triphosphate pyrophosphatase | ahdt + h2o => dhpmp + h + ppi | cytoplasm | 3.6.1.67 | Cbei_1824 | -
Dihydroneopterin monophosphate dephosphorylase | dhpmp + h2o => dhnpt + pi | cytoplasm | 3.6.1, 3.6.1.- | Cbei_1824 | -
GTP diphosphokinase | atp + gtp => amp + gdptp + h | cytoplasm | 2.7.6.5 | Cbei_1540 or Cbei_4602 | -
Guanosine-5'-triphosphate,3'-diphosphate diphosphatase | gdptp + h2o => h + pi + ppgpp | cytoplasm | 3.6.1.11, 3.6.1.40 | Cbei_2418 | -
Hydroxybenzoate octaprenyltransferase | 4hbz + octdp => 3ophb + ppi | cytoplasm | 2.5.1.39 | Cbei_2999 | -
Hydroxyethylthiazole kinase | 4mhetz + atp => 4mpetz + adp + h | cytoplasm | 2.7.1.50 | Cbei_4488 | -
Thiamine-phosphate diphosphorylase | 2mahmp + 4mpetz + h => ppi + thmmp | cytoplasm | 2.5.1.3 | Cbei_0648 or Cbei_4487 | -
Thiamine-phosphate kinase | atp + thmmp => adp + thmpp | cytoplasm | 2.7.4.16 | Cbei_0355 | -
Thiamin pyrophosphatase | h2o + thmpp => h + pi + thmmp | cytoplasm | 3.6.1, 3.6.1.-, 3.6.1.15 | Cbei_0356 | -
Hydroxymethylpyrimidine kinase (ATP) | 4ahmmp + atp => 4ampm + adp + h | cytoplasm | 2.7.1.49 | Cbei_4490 | -
Phosphomethylpyrimidine kinase | 4ampm + atp => 2mahmp + adp | cytoplasm | 2.7.4.7 | Cbei_4490 | -
1-hydroxy-2-methyl-2-(E)-butenyl 4-diphosphate reductase (ipdp) | h2mb4p + h + nadh => h2o + ipdp + nad | cytoplasm | 1.17.1.2 | Cbei_2545 | -
2-C-methyl-D-erythritol 4-phosphate cytidylyltransferase | 2me4p + ctp + h => 4c2me + ppi | cytoplasm | 2.7.7.60 | Cbei_0129 | -
4-(cytidine 5'-diphospho)-2-C-methyl-D-erythritol kinase | 4c2me + atp => 2p4c2me + adp + h | cytoplasm | 2.7.1.148 | Cbei_0394 | -
2-C-methyl-D-erythritol 2,4-cyclodiphosphate synthase | 2p4c2me => 2mecdp + cmp | cytoplasm | 4.6.1.12 | Cbei_0297 | -
3-methyl-2-oxobutanoate hydroxymethyltransferase | 3mob + h2o + mlthf => 2dhp + thf | cytoplasm | 2.1.2.11 | Cbei_2610 | -
NAD diphosphatase | h2o + nad => amp + 2 h + nmn | cytoplasm | 3.6.1.22, 3.6.1.9 | Cbei_3282 | -
Nicotinamide-nucleotide adenylyltransferase | atp + h + nmn <=> nad + ppi | cytoplasm | 2.7.7.1, 2.7.7.18 | Cbei_0513 | -
NAD kinase | atp + nad => adp + h + nadp | cytoplasm | 2.7.1.23 | Cbei_1708 | -
NAD synthase (nh3) | atp + dnad + nh4 => amp + h + nad + ppi | cytoplasm | 6.3.1.5, 6.3.5.1 | Cbei_1044 | -
Nicotinamidase | h2o + ncam => nac + nh4 | cytoplasm | 3.5.1.19 | Cbei_2128 | -
Porphobilinogen synthase | 2 5aop => 2 h2o + h + ppbng | cytoplasm | 4.2.1.24 | Cbei_1287 | -
Hydroxymethylbilane synthase | h2o + 4 ppbng => hmbil + 4 nh4 | cytoplasm | 2.5.1.61, 4.3.1.8 | Cbei_1285 | -
Uroporphyrinogen-III synthase | hmbil => h2o + uppg3 | cytoplasm | 4.2.1.75 | Cbei_1286 | -
Uroporphyrinogen methyltransferase | 2 amet + uppg3 => 2 ahcys + dscl + h | cytoplasm | 2.1.1.107 | Cbei_1286 | -
Sirohydrochlorin dehydrogenase (NAD) | dscl + nad <=> h + nadh + scl | cytoplasm | 1.3.1.76 | Cbei_2309 | -
Sirohydrochlorin ferrochelatase | fe2 + scl => 3 h + sheme | cytoplasm | 4.99.1.4 | Cbei_1284 | -
Uroporphyrinogen decarboxylase (uroporphyrinogen III) | 4 h + uppg3 => 4 co2 + cpppg3 | cytoplasm | 4.1.1.37 | Cbei_0709 | -
Oxygen Independent coproporphyrinogen-III oxidase | 2 amet + cpppg3 => 2 co2 + 2 dad-5 + 2 met-L + pppg9 | cytoplasm | 1.3.98.3, 1.3.99.22 | Cbei_0827 or Cbei_1543 | -
Pyridoxamine kinase | atp + pydam => adp + h + pyam5p | cytoplasm | 2.7.1.35 | Cbei_1841 | -
Pyridoxal kinase | atp + pydx => adp + h + pydx5p | cytoplasm | 2.7.1.35 | Cbei_1841 | -
Pyridoxine kinase | atp + pydxn => adp + h + pdx5p | cytoplasm | 2.7.1.35 | Cbei_1841 | -
Riboflavin synthase | 2 dmlz => 4r5au + ribflv | cytoplasm | 2.5.1.9 | Cbei_1227 or Cbei_1225 | -
Riboflavin kinase | atp + ribflv => adp + fmn + h | cytoplasm | 2.7.1.26 | Cbei_1206 | -
FMN adenylyltransferase | atp + fmn + h => fad + ppi | cytoplasm | 2.7.7.2 | Cbei_1206 | -
FMN reductase | fmn + h + nadh => fmnh2 + nad | cytoplasm | 1.5.1.-, 1.5.1.36, 1.5.1.39 | Cbei_3580 or Cbei_3484 or Cbei_3354 or Cbei_0739 or Cbei_3046 or Cbei_2735 or Cbei_0273 or Cbei_4970 or Cbei_2211 or Cbei_4585 or Cbei_4524 or Cbei_2055 or Cbei_3895 or Cbei_3736 | -
O-succinylbenzoate-CoA synthase | 2shchc => h2o + sucbz | cytoplasm | 4.2.1.113 | Cbei_1074 | -